# 4-hydroxyphenylacetate carboxy-lyase
KEGG reaction R07312

Equation:
4-Hydroxyphenylacetate + H+ <=> 4-Cresol + CO2

Compounds:
  CO2 (C00011, CO2)
  H+ (C00080, H)
  4-Hydroxyphenylacetate (C00642, C8H8O3)
  4-Cresol (C01468, C7H8O)

Substrate-product pairs:
  4-Hydroxyphenylacetate / 4-Cresol (RC01846)

Enzymes:
  4-hydroxyphenylacetate decarboxylase (EC 4.1.1.83)

Cross-references:
  RHEA: 22735
